Curated chemical-gene interactions, Comparative Toxicogenomics Database
Organism: Luidia ciliaris

Effects on cell and tissue processes:
- the compound results in increased oocyte maturation, in Oocytes (PMID 6094288)

Compound: Mitoguazone (MeSH D008935)
